MNXR207090: reaction in the MetaNetX namespace

Reaction: D-xylose (MNXM169454) + 527 H2O (WATER) = 528 aldehydo-D-xylose (MNXM734573)
Not balanced or not checked.
Compounds:
- D-xylose (MNXM169454; chebi:53455), C5H10O5, charge 0, SMILES OC1OC[C@@H](O)[C@H](O)[C@H]1O
- H2O (WATER; mnx:WATER), H2O, charge 0, SMILES [H]O[H]
- aldehydo-D-xylose (MNXM734573; chebi:15936), C5H10O5, charge 0, SMILES O=C[C@H](O)[C@@H](O)[C@H](O)CO

The same reaction in each source database:
- VMH XYLAN_DEGe: 527 Water + Oat spelt xylan => 528 aldehydo-D-xylose
- VMH XYLAN_DEGepp: 527 Water + Oat spelt xylan => 528 aldehydo-D-xylose
